JCHAIN
Organism: Homo sapiens

Complexes listed under this subunit:
FCMR x8, JCHAIN [PDB; PDB:8bpe]
FCMR x4, JCHAIN, PIGR, IGHM x10 [PDB; PDB:7ysg]
JCHAIN, PIGR, IGHA1 x4, FCAR x2 [PDB; PDB:8sku]
JCHAIN, PIGR, IGHM x10 [PDB; PDB:7k0c, PDB:6kxs]
JCHAIN, PIGR, IGHA1 x4 [PDB; PDB:6lx3, PDB:6ue7]
JCHAIN, PIGR, IGHA2 x8 [PDB; PDB:6ue9, PDB:6ue8, PDB:6uea]
FCMR, JCHAIN, IGHM x10 [PDB; PDB:7ytd, PDB:7ytc, PDB:8bpf]
CD5L, JCHAIN, IGHM x10 [PDB; PDB:8r83, PDB:8r84, PDB:8wys, PDB:8wyr]
JCHAIN, IGHM x10 [PDB; PDB:8adz, PDB:8ae2, PDB:8ae3, PDB:8ae0, PDB:8ady, PDB:9arv]